Reaction: ATP + Fluorophosphate <-> Diphosphate + beta-Fluoro-ADP (SABIO-RK)

Spinacia oleracea: sulfate adenylyltransferase (EC 2.7.7.4). Source: ATP sulfurylase from higher plants: kinetic and structural characterization of the chloroplast and cytosol enzymes from spinach leaf (PMID 8274013).
  Fluorophosphate + ATP => Diphosphate + beta-Fluoro-ADP; tissue leaf; cofactor Mg2+; pH 8, 30 °C; concentration(Mg2+) 0.005 M, Km(Fluorophosphate) 0.0013 M, Vmax 0.000185 mol s^-1 g^-1, Km(ATP) 0.0005 M